MiRNAs and coding genes involved in the milk fat synthesis pathway
Nutrigenomic analyses reveal miRNAs and mRNAs affected by feed restriction in the mammary gland of midlactation dairy cows. Pierre-Alexis Billa, et al. PLoS One. 2021;16(4):e0248680. PMC8049318, F1

Genes in the red circle correspond to DEGs identified in our study, and miRNAs in the purple box correspond to DEMs targeting the DEGs (adapted from Bionaz and Loor []).

Possible Homo sapiens genes, matched automatically to the figure's text: GPAT3, CD36, SCD, ACY1, FABP3, ACSL1, LPIN1, LPL, DGAT1, FASN, ACACA, OXCT1, BDH1, ACSS2, ACSS1
Possible Mus musculus genes, matched automatically to the figure's text: Gpat3, Cd36, Tag, Acy1, Fabp3, Acsl1, Lpin1, Lpl, Dgat1, Fasn, Acaca, Oxct1, Bdh1, Acss2, Acss1
